SMC5-SMC6 heterodimer
Homo sapiens, CORUM

Functions: chromatin binding; nucleus; meiotic cell cycle
Cell line: fibroblasts
Purification: coimmunoprecipitation
Reference: PMID 11408570

Subunits (2):
- SMC6 (structural maintenance of chromosomes 6): Structural maintenance of chromosomes protein 6
- SMC5 (structural maintenance of chromosomes 5): Structural maintenance of chromosomes protein 5
